fusicocca-1,10(14)-diene-3,8beta,16-triol (cpd35185) in ModelSEED biochemistry

formula C20H32O3, charge 0, mass 320.471; SMILES CC(C)C1=C2CC(O)[C@H](C)[C@@H]3CCC(O)(CO)/C3=C/[C@@]2(C)CC1; InChIKey QKFLTDNSUPOLAW-OFCQYXFWSA-N

MetaCyc CPD-16828

Formed in:
- O2 + 2-Oxoglutarate + fusicocca-2,10(14)-diene-8beta,16-diol => CO2 + Succinate + fusicocca-1,10(14)-diene-3,8beta,16-triol (rxn42402)
Consumed in:
- S-Adenosyl-L-methionine + fusicocca-1,10(14)-diene-3,8beta,16-triol <=> S-Adenosyl-homocysteine + H+ + fusicocca-1,10(14)-diene-16-(hydroxymethyl)-3,8beta-diol (rxn43774)